Pathway figure: Illustration of the effects of testosterone, estrogen, and progesterone on AQP4 expression and polarization, along with their putative intracellular mechanisms
Paper: Gonadal hormones and aquaporin-4: Preclinical insights into glymphatic regulation and amyloid clearance. Muhammed Zahid Sahin, et al. J Alzheimers Dis. 2025 Nov;108(2). PMC12614391, F1
Text mining of the figure suggests these Homo sapiens genes: AQP4, AR, MMP9

Caption: Illustration of the effects of testosterone, estrogen, and progesterone on AQP4 expression and polarization, along with their putative intracellular mechanisms. Estrogen reduces the expression of HIF-1α and NF-κB, both of which are known to upregulate AQP4. This downregulation ultimately leads to decreased AQP4 expression. Progesterone suppresses NF-κB and MMP-9, factors associated with increased AQP4 levels, and concurrently activates the PKC pathway, a known negative regulator of AQP4. These combined actions contribute to the downregulation of AQP4. In contrast, testosterone has been shown to upregulate AQP4 expression. However, its precise intracellular mechanism remains unclear. Notably, evidence suggests that the PKC pathway may be involved in testosterone's effect on AQP4. ↑ indicates increase, ↓ indicates decrease, ? indicates unknown
